Pathway: L-serine biosynthesis
Organism: Neisseria meningitidis serogroup A / serotype 4A (strain DSM 15465 / Z2491)

Class: Amino-acid biosynthesis

Sub-pathway: L-serine from 3-phospho-D-glycerate
Step 2 of 3: Phosphoserine aminotransferase, gene serC (NMA1894), UniProt O34370, EC 2.6.1.52
  O-phospho-L-serine + 2-oxoglutarate = 3-phosphooxypyruvate + L-glutamate [RHEA:14329]
  4-(phosphooxy)-L-threonine + 2-oxoglutarate = (R)-3-hydroxy-2-oxo-4-phosphooxybutanoate + L-glutamate [RHEA:16573]
  Cofactors: pyridoxal 5'-phosphate
  Location: Cytoplasm
  Function: Catalyzes the reversible conversion of 3-phosphohydroxypyruvate to phosphoserine and of 3-hydroxy-2-oxo-4-phosphonooxybutanoate to phosphohydroxythreonine.
  Evidence for the pathway: by sequence model
